Transgenic mouse model with thyroid specific PAX8/PPARG translocation (PPFP) and PTEN deletion develops follicular thyroid carcinoma
Coding molecular determinants of thyroid cancer development and progression. Veronica Valvo, et al. Endocrinol Metab Clin North Am. ;48(1):37-59. PMC6366338, F2

Transgenic mouse model with thyroid specific PAX8/PPARγ translocation (PPFP) and PTEN deletion develops follicular thyroid carcinoma. At a molecular level, PPFP weakly induces a subset of adipocyte PPARγ target genes, promotes cell cycle progression and activates the WNT/TCF pathway. Pioglitazone (a PPARγ agonist that also binds PPFP) causes PPFP to strongly activate adipocyte PPARγ target genes, resulting in trans-differentiation of the thyroid cancer cells into adipocyte-like cells. In addition, pioglitazone-activated PPFP recruits immune cells in the tumor microenvironment.
